Proposed mechanism for oridonin-induced G2/M arrest and apoptosis in prostate cancer cells
Oridonin induces G2/M cell cycle arrest and apoptosis via the PI3K/Akt signaling pathway in hormone-independent prostate cancer cells. Jianlei Lu, et al. Oncol Lett. 2017 Apr;13(4):2838-2846. PMC5403405, F7

The proposed mechanism for oridonin-induced G2/M arrest and apoptosis in prostate cancer cells. PI3K, phosphoinositide 3-kinase; MDM2, murine double minute 2; Bcl-2, B-cell lymphoma 2; Bax, Bcl-2-associated X protein; CDK1, cyclin-dependent kinase 1; PARP, poly (ADP-ribose) polymerase.

Candidate Homo sapiens genes, from OCR of the figure and alias matching: MDM2, BAX, CDK1
